Reactions and enzymes of one metabolic pathway
- 1,4-dihydroxy-2-naphthoate polyprenyltransferase (EC 2.5.1.74) [Escherichia coli K-12 menA; Bacillus subtilis subsp. subtilis str. 168 menA]: H+ + all-trans-heptaprenyl diphosphate + 1,4-dihydroxy-2-naphthoate = demethylmenaquinol-7 + diphosphate + CO2
   note: natural substrates
   ids: MetaCyc RXN-9190
- demethylmenaquinone methyltransferase (EC 2.1.1.163) [Escherichia coli K-12 ubiE; Bacillus subtilis subsp. subtilis str. 168 menG]: S-adenosyl-L-methionine + demethylmenaquinol-7 = menaquinol-7 + S-adenosyl-L-homocysteine + H+
   note: natural substrates
   ids: MetaCyc RXN-9191
Gene names in square brackets are Swiss-Prot proteins with that EC number.

Pathway: menaquinol-7 biosynthesis (MetaCyc pathway; reactions matched in BKMS-react)